Thalidomide
Gallus gallus, Comparative Toxicogenomics Database, MeSH D013792

Thalidomide results in decreased expression of mRNA:
- ACOD1, AKR1B10, ASL, ASL1, ASPN, BFSP1, CALML5, CCL26, CHODL, CKMT1A, CRYAA, CRYBA2, CRYBA4, CRYBB1, CRYBB3, CYP1A2, EGFL6, EPB42, FETUB, FIBIN, GC, HSPB8, KLF2, L3HYPDH, MAP3K7CL, MYL1, MYL10, NME4, NOG, RBP3, RBP4, RHAG, SERPINA1, SFRP2, SOX14, SPP2, SULT, TNMD, TNNI2, TNNT3, TSPAN10, UPK3A (PMID 28892372)
- FGF1, FGF12, FGF16, FGF19, FGF2, FGF20, FGF4, FGFBP1, FGFBP2, FGFR1, FGFR2, FGFR3, SOX2, TCF4, TEAD4 (PMID 30834740)

Thalidomide results in increased expression of mRNA:
- A1CF, ATP9A, CRB2, DCX, DGKH, DICER1, EEA1, ETNK1, FAT3, GATA4, GLRA1, GREB1, GVINP1, HMBOX1, HNF1B, HTT, KCNQ2, LCT, LRCH3, LRP2, MOK, MPO, MRTFB, NPHS2, OTOG, PER2, PHIP, PLEKHH1, PLXNB1, POLQ, PTPRQ, SCUBE1, SETX, SLC12A1, SLC13A1, SLC38A1, SLC51A, SLC7A9, SUSD2, THSD7A, TNRC6B, UBN2, ZBTB20, ZRANB3 (PMID 28892372)
- FGF23, FGF6, FGF8, FGFR3 (PMID 30834740)

Thalidomide results in decreased expression of protein:
- FGFR2 (PMID 30834740)

Interactions in context:
- Thalidomide binds to and affects the activity of CRBN protein (PMID 25043012)

Effects on cell and tissue processes:
- Thalidomide results in decreased angiogenesis, in Embryo, Nonmammalian, Aorta, Endothelial Cells (PMID 28892372)
- Thalidomide results in decreased embryo development, in Embryo, Nonmammalian, Extremities (PMID 28892372)
- Thalidomide results in decreased embryo development, in Embryo, Nonmammalian, Eye (PMID 28892372)
- Thalidomide results in decreased heart development, in Embryo, Nonmammalian, Heart (PMID 28892372)
- Thalidomide analog results in decreased positive regulation of angiogenesis, in Human Umbilical Vein Endothelial Cells, Cells, Cultured (PMID 26134001)
- Thalidomide results in decreased vasculogenesis, in Embryo, Nonmammalian, Yolk Sac (PMID 28892372)
- Thalidomide results in decreased vasculogenesis, in Embryo, Nonmammalian, Brain (PMID 28892372)
